# probable sodium/proton antiporter (PA5529)

Organism: Pseudomonas aeruginosa PAO1
Location: Cytoplasmic Membrane
General function: cation transport, transmembrane transport
Specific function: solute:proton antiporter activity

## Gene Ontology
Component: integral component of membrane
Function: solute:proton antiporter activity
Process: cation transport; transmembrane transport